Izhikevich2004_SpikingNeurons_subthresholdOscillations (BioModels BIOMD0000000135)

Organism: Mammalia
Publication: PMID 15484883
Annotated as: GO:0019228

This a model from the article:
Which model to use for cortical spiking neurons?
Izhikevich EM. IEEE Trans Neural Netw.2004 Sep;15(5):1063-70. 15484883,
Abstract:
We discuss the biological plausibility and computational efficiency of some of the most useful models of spiking and bursting neurons. We compare their applicability to large-scale simulations of cortical neural networks.
The model is according to the paperWhich Model to Use for Cortical Spiking Neurons? Figure1(J) subthreshold oscillations has been reproduced by MathSBML. The ODE and the parameters values are taken from the a paper Simple Model of Spiking NeuronsThe original format of the models are encoded in the MATLAB format existed in the ModelDB with Accession number 39948 Figure1 are the simulation results of the same model with different choices of parameters and different stimulus function or events.a=0.05; b=0.26; c=-60; d=0; V=-62; u=b*V;

Compartments: cell (size 1) GO:0005623

Rules and equations
- d(u)/dt = a * (b * v - u)
- d(v)/dt = 0.04 * v^2 + 5 * v + 140 - u + i

Parameters
a = 0.05; b = 0.26; c = -60; d = 0; Vthresh = 30; i = 0; v = -62; u = -16.12

Events
- event_0000001: when v > Vthresh, set v = c, u = u + d
- event_0000002: when time > 20 and time < 25, set i = 2
- event_0000003: when time >= 25, set i = 0